Pathway: L-tryptophan biosynthesis
Organism: Pyrobaculum neutrophilum (strain DSM 2338 / JCM 9278 / NBRC 100436 / V24Sta) (Thermoproteus neutrophilus)

Class: Amino-acid biosynthesis

Sub-pathway: L-tryptophan from chorismate
Step 4 of 5: Indole-3-glycerol phosphate synthase, gene trpC (Tneu_1892), UniProt B1YBK5, EC 4.1.1.48
  1-(2-carboxyphenylamino)-1-deoxy-D-ribulose 5-phosphate + H(+) = (1S,2R)-1-C-(indol-3-yl)glycerol 3-phosphate + CO2 + H2O [RHEA:23476]
  Evidence for the pathway: by sequence model
